NANOS1 (Homo sapiens): relations recorded in Comparative Toxicogenomics Database
Pathway Commons computed the links between genes from records about chemicals. Many just mean that two genes share a chemical or a treatment in the cited papers.

NANOS1 has its expression controlled by INS [PMID 28628672]; NOG [PMID 27188386]; PIK3CA [PMID 20453058]; PPARA [PMID 19710929].
NANOS1 is affected by 17beta-estradiol [PMID 19167446]; 2,3,7,8-tetrachlorodibenzodioxine [PMID 20106945, 21570461, 21632981, 32109520]; 3-isobutyl-1-methyl-7H-xanthine [PMID 28628672]; 8-Br-cAMP [PMID 22079614]; Copper [PMID 20971185]; Delta(9)-tetrahydrocannabinol [PMID 29691375]; Enterolactone [PMID 19167446]; Licochalcone B [PMID 33647349]; N(alpha)-methyl-L-tryptophan [PMID 31054353]; N-Nitrosopyrrolidine [PMID 32234424]; Resveratrol [PMID 19167446]; T-2 toxin [PMID 31863870]; acrylamide [PMID 32763439]; aflatoxin B1 [PMID 20106945, 21632981]; all-trans-retinoic acid [PMID 21934132, 23724009, 33167477]; amiodarone [PMID 19774075]; aristolochic acid A [PMID 33212167]; belinostat [PMID 27188386]; benzene-1,2,4-triol [PMID 24530881]; benzo[a]pyrene [PMID 20106945, 27901495, 32234424]; bisphenol A [PMID 28628672]; cisplatin [PMID 27392435]; coumestrol [PMID 19167446]; curcumin [PMID 17999991]; cyclophosphamide [PMID 24356939].
NANOS1 is affected by cyclosporin A [PMID 20106945, 25562108, 27989131]; deoxynivalenol [PMID 31863870]; dexamethasone [PMID 25047013, 28628672, 34464682]; dorsomorphin [PMID 27188386]; hexachlorocyclohexane [PMID 24356939]; indometacin [PMID 28628672]; lead(0) [PMID 28903495]; mycophenolic acid [PMID 24356939]; ochratoxin A [PMID 24356939]; panobinostat [PMID 26272509, 27188386]; paracetamol [PMID 29067470, 33387578]; pirinixic acid [PMID 19710929]; progesterone [PMID 18037150]; propanal [PMID 26079696]; resorcinol [PMID 22623647]; trichostatin A [PMID 24935251, 26272509, 27188386]; urethane [PMID 28818685]; valproic acid [PMID 23179753, 24935251, 25979313, 26272509, 27188386, 28001369 and 1 more]; vorinostat [PMID 27188386]; zoledronic acid [PMID 20977926].